MNXR131808: non-reducing end alpha-L-arabinofuranosidase

Reaction: 5-O-a-L-Arabinofuranosyl-L-arabinose + aldehydo-L-arabinose = alpha-L-Araf-(1->5)-alpha-L-Araf-(1->5)-L-Araf + H2O
Mass and charge balanced.
EC numbers: 3.2.1.55 (non-reducing end alpha-L-arabinofuranosidase)

The same reaction in each source database:
- SABIO-RK 13168: H2O + Arabinotriose = L-Arabinose + Arabinobiose
